Pathway figure: Mycobacterium smegmatis does not display functional redundancy in nitrate reductase enzymes
Paper: Mycobacterium smegmatis does not display functional redundancy in nitrate reductase enzymes. Nicole C. Cardoso, et al. PLoS One. 2021;16(1):e0245745. PMC7816997, F1

Caption: (A) A schematic representation of an example of the Nitrogen cycle in prokaryotes is shown. Different prokaryotic organisms are able to catalyze each of the reactions depicted. Figure adapted from []. (B) Nitrate assimilation pathway in M. smegmatis. Genes encoding proteins for each step of the pathway are shown. *MSMEG_4206 is annotated as a pseudogene due to a frameshift. ¥Five additional homologues of unknown function are present in the genome. Gene annotations were obtained from Mycobrowser and reference [].
